Curated chemical-gene interactions, Comparative Toxicogenomics Database
Organism: Mus musculus

The compound results in increased expression of protein:
- Ccnd1, Ptger2, Ptger4, Ptgs2 (PMID 30503586)
- Cd83, Cd86, Itgam (PMID 26341179)
- Cyp1a1 (PMID 22120949)
- Sesn2 (PMID 25456271)

The compound results in increased expression of mRNA:
- Il6, Tnf (PMID 26341179)

The compound results in decreased phosphorylation of protein:
- Mtor, Rps6kb1 (PMID 25456271)

The compound results in increased expression of protein modified form:
- Creb1 (PMID 30503586)

The compound results in increased secretion of protein:
- Tnf (PMID 26341179)

Interactions in context:
- AHR protein affects the reaction [the compound results in increased expression of CYP1A1 protein] (PMID 22120949)
- AHR protein affects the susceptibility to the compound (PMID 22120949)
- ARNT protein affects the reaction [the compound results in increased expression of CYP1A1 protein] (PMID 22120949)
- ARNT protein affects the susceptibility to the compound (PMID 22120949)
- 6-isopropoxy-9-oxoxanthene-2-carboxylic acid inhibits the reaction [the compound results in increased expression of CCND1 protein] (PMID 30503586)
- butaprost promotes the reaction [the compound results in increased expression of CCND1 protein] (PMID 30503586)
- 6-isopropoxy-9-oxoxanthene-2-carboxylic acid inhibits the reaction [the compound results in increased expression of CREB1 protein modified form] (PMID 30503586)
- N-(2-(4-bromocinnamylamino)ethyl)-5-isoquinolinesulfonamide inhibits the reaction [the compound results in increased expression of CREB1 protein modified form] (PMID 30503586)
- 6-isopropoxy-9-oxoxanthene-2-carboxylic acid inhibits the reaction [the compound results in increased expression of PTGER2 protein] (PMID 30503586)
- butaprost promotes the reaction [the compound results in increased expression of PTGER2 protein] (PMID 30503586)
- L-161982 inhibits the reaction [the compound results in increased expression of PTGER4 protein] (PMID 30503586)
- 6-isopropoxy-9-oxoxanthene-2-carboxylic acid inhibits the reaction [the compound results in increased expression of PTGS2 protein] (PMID 30503586)
- butaprost promotes the reaction [the compound results in increased expression of PTGS2 protein] (PMID 30503586)

Effects on cell and tissue processes:
- the compound results in increased autophagy, in Macrophages, Cell Line (PMID 25456271)
- the compound results in increased cAMP biosynthetic process, in Keratinocytes, Cells, Cultured (PMID 30503586)
- the compound results in increased cAMP biosynthetic process, in Skin (PMID 30503586)
- [the compound co-treated with Chloroquine] results in decreased cell population proliferation, in Macrophages, Cell Line (PMID 25456271)
- the compound results in increased cellular senescence, in Macrophages, Cell Line (PMID 25456271)
- 6-isopropoxy-9-oxoxanthene-2-carboxylic acid inhibits the reaction [the compound results in increased positive regulation of cell population proliferation], in Keratinocytes, Cells, Cultured (PMID 30503586)
- the compound results in increased positive regulation of cell population proliferation, in Keratinocytes, Cells, Cultured (PMID 30503586)
- N-(2-(4-bromocinnamylamino)ethyl)-5-isoquinolinesulfonamide inhibits the reaction [the compound results in increased positive regulation of cell population proliferation], in Keratinocytes, Cells, Cultured (PMID 30503586)
- PTGER2 protein promotes the reaction [the compound results in increased positive regulation of cell population proliferation], in Keratinocytes, Cells, Cultured (PMID 30503586)
- the compound results in increased positive regulation of endocytosis, in RAW 264.7 Cells (PMID 26341179)
- Acetylcysteine inhibits the reaction [the compound results in increased positive regulation of reactive oxygen species biosynthetic process], in RAW 264.7 Cells (PMID 26341179)
- the compound results in increased positive regulation of reactive oxygen species biosynthetic process, in RAW 264.7 Cells (PMID 26341179)
- the compound results in increased prostaglandin production involved in inflammatory response, in Keratinocytes, Cells, Cultured (PMID 30503586)
- the compound results in increased prostaglandin production involved in inflammatory response, in Skin (PMID 30503586)
- [the compound results in increased prostaglandin production involved in inflammatory response] which results in increased chemical synthesis of Dinoprostone, in Keratinocytes, Cells, Cultured (PMID 30503586)
- [the compound results in increased prostaglandin production involved in inflammatory response] which results in increased chemical synthesis of Dinoprostone, in Skin (PMID 30503586)
- the compound results in increased protein catabolic process, in Macrophages, Cell Line (PMID 25456271)
- concanamycin A inhibits the reaction [the compound results in increased protein catabolic process], in Macrophages, Cell Line (PMID 25456271)

Compound: alternariol (MeSH C005197)
